SLC25A25: pathway-derived functional interactions
Reactome functional interaction network. Organism: Homo sapiens.

- SLC25A25 is acted on by [expression control] FOS.